Reaction: 2-Oxo-4-phenylbutyric acid + NADH + CO2 + H(+) = 3-Benzylmalic acid + NAD(+)
Mass and charge balanced.
Compounds:
- 2-Oxo-4-phenylbutyric acid (MNXM101665; chebi:181422), C10H10O3, charge 0, SMILES O=C(O)C(=O)CCC1=CC=CC=C1
- NADH (MNXM10; chebi:57945), C21H27N7O14P2, charge -2, SMILES NC(=O)C1=CN([C@@H]2O[C@H](COP(=O)([O-])OP(=O)([O-])OC[C@H]3O[C@@H](N4C=NC5=C4N=CN=C5N)[C@H](O)[C@@H]3O)[C@@H](O)[C@H]2O)C=CC1
- CO2 (MNXM13; chebi:16526), CO2, charge 0, SMILES O=C=O
- H(+) (MNXM1; mnx:PROTON), H, charge 1, SMILES [H+]
- 3-Benzylmalic acid (MNXM146504; chebi:179102), C11H12O5, charge 0, SMILES O=C(O)C(O)C(CC1=CC=CC=C1)C(=O)O
- NAD(+) (MNXM8; chebi:57540), C21H26N7O14P2, charge -1, SMILES NC(=O)C1=CC=C[N+]([C@@H]2O[C@H](COP(=O)([O-])OP(=O)([O-])OC[C@H]3O[C@@H](N4C=NC5=C4N=CN=C5N)[C@H](O)[C@@H]3O)[C@@H](O)[C@H]2O)=C1

The same reaction in each source database:
- KEGG: 3-Benzylmalic acid + NAD+ <=> 2-Oxo-4-phenylbutyric acid + CO2 + NADH + H+
- MetaCyc: 2-benzyl-3-hydroxybutanedioate + NAD+ => 2-oxo-4-phenylbutanoate + CO2 + NADH
- ModelSEED: NAD + 3-Benzylmalic acid = NADH + CO2 + 2-Oxo-4-phenylbutyric acid

Names: 3-benzylmalate:NAD+ oxidoreductase (decarboxylating); 2-benzyl-3-hydroxybutanedioate dehydrogenase
EC numbers: 1.1.1; 1.1.1.-
Source identifiers: KEGG R10502, MetaCyc RXN-14466, ModelSEED rxn40286
MetaNetX MNXR113838
